dodecylamine
Chrysemys picta, Comparative Toxicogenomics Database, MeSH C003935

Interactions in context:
- dodecylamine binds to and results in increased activity of ESR1 protein (PMID 33049310)
